# CNTROB
Organism: Homo sapiens
Identifier: Q8N137
Protein name: Centrobin

Regulation collected from pathway and interaction resources:
- NEK2 (Serine/threonine-protein kinase Nek2) activates (majority of sources) or inhibits CNTROB [ELM, PhosphoSite, SIGNOR, SPIKE, iPTMnet; PMID 23291182, 17535851]
- ATM (Serine-protein kinase ATM) acts on CNTROB [SPIKE; PMID 17525332]
- PLK1 (Serine/threonine-protein kinase PLK1) activates CNTROB [SIGNOR; PMID 23291182]
- STAT6 (Signal transducer and activator of transcription 6) regulates transcription of CNTROB [PAZAR; PMID 21828071]
- Phosphorylation at Thr35 by NEK2 [PhosphoSite]
- Phosphorylation at Ser36 by NEK2 [PhosphoSite]
- Phosphorylation at Ser41 by NEK2 [PhosphoSite]
- Phosphorylation at Ser45 by NEK2 [PhosphoSite]
- Binding partners, no direction known: APTX [HPRD, SPIKE; PMID 16713569, 17145710]

Intercellular roles and location: intracellular